# Integrin alphaD-beta2 complex
Organism: Homo sapiens
Complex Portal accession: CPX-1828
Also called: αDβ2 integrin complex; alpha-D/beta-2 integrin complex
Assembly: Heterodimer

Cell adhesion, bi-directional signaling receptor which functions as a link between the extra-cellular matrix and the cytoskeleton. Receptor for ICAM3 and VCAM1. May play a role in the atherosclerotic process such as clearing lipoproteins from plaques and in phagocytosis of blood-borne pathogens, particulate matter, and senescent erythrocytes from the blood.

Properties: Heterodimer of an alpha and a beta subunit. The alpha subunit is composed of an heavy and a light chain linked by a disulfide bond. The ligand-binding site forms in a region at the intersection of the integrin alpha-chain beta-propeller and the betaI domain, with the alpha chain being central in determining ligand specificity.

Gene Ontology: transmembrane signaling receptor activity (GO:0004888); integrin-mediated signaling pathway (GO:0007229); cell-matrix adhesion (GO:0007160); alphaD-beta2 integrin complex (GO:0034690)

Components:
- ITGB2 (Integrin beta-2, UniProt P05107), 1 copy
- ITGAD (Integrin alpha-D, UniProt Q13349), 1 copy

Reactome: R-HSA-216026
Evidence: biological system reconstruction evidence based on inference from background scientific knowledge used in manual assertion (ECO:0005547)
References: PMID 19693543, PMID 12297042